EC 2.2.1.1: transketolase (BRENDA) (part 3 of 11)
Reaction: sedoheptulose 7-phosphate + D-glyceraldehyde 3-phosphate = D-ribose 5-phosphate + D-xylulose 5-phosphate

Substrates and products (continued):
- D-xylulose 5-phosphate + D-ribose 5-phosphate -> sedoheptulose 7-phosphate + D-glyceraldehyde 3-phosphate (two optical methods for transketolase activity assay using only one substrate, xylulose 5-phosphate or glycol aldehyde. For transketolase activity assay in the first method, it is necessary to add auxiliary enzyme, glyceraldehyde phosphate dehydrogenase. It is not needed in the second method. The range of transketolase concentration in the activity assay is 0.036-0.144 U/ml for the first method and 1.8-6.8 U/ml for the second one); Saccharomyces cerevisiae [Sevostyanova 2006]
- D-xylulose 5-phosphate + D-ribose 5-phosphate <=> sedoheptulose 7-phosphate + D-glyceraldehyde 3-phosphate; Spinacia oleracea, Saccharomyces cerevisiae, Escherichia coli, Saccharomyces pastorianus, Cyberlindnera jadinii, Homo sapiens, Rattus norvegicus, Sus scrofa, Oryctolagus cuniculus [Teige 1989, Nilsson 1997, Nilsson 1998, Kovina 2000, Fiedler 2001, Flechner 1996, Sprenger 1995, Gyamerah 1997, Schneider 1998, Schenk 1998, Alexander-Kaufman 2009]
- D-xylulose 5-phosphate + D-ribose 5-phosphate <=> sedoheptulose 7-phosphate + D-glyceraldehyde 3-phosphate (D-arabinose 5-phosphate); Saccharomyces pastorianus, Cyberlindnera jadinii, Saccharomyces cerevisiae, Oryctolagus cuniculus, Spinacia oleracea, Lactiplantibacillus pentosus [Racker 1961]
- D-xylulose 5-phosphate + D-ribose 5-phosphate <=> sedoheptulose 7-phosphate + D-glyceraldehyde 3-phosphate (D-deoxyribose 5-phosphate); Saccharomyces pastorianus, Cyberlindnera jadinii, Saccharomyces cerevisiae, Oryctolagus cuniculus, Spinacia oleracea, Lactiplantibacillus pentosus [Racker 1961, De La Haba 1955]
- D-xylulose 5-phosphate + D-ribose 5-phosphate <=> sedoheptulose 7-phosphate + D-glyceraldehyde 3-phosphate (D-erythrose 4-phosphate); Saccharomyces pastorianus, Cyberlindnera jadinii, Saccharomyces cerevisiae, Oryctolagus cuniculus, Spinacia oleracea, Lactiplantibacillus pentosus, Rattus norvegicus, Triticum aestivum, Sus scrofa, Homo sapiens [Racker 1961, Horecker 1956, Murphy 1982, Kochetov 1982b, Mocali 1989]
- D-xylulose 5-phosphate + D-ribose 5-phosphate <=> sedoheptulose 7-phosphate + D-glyceraldehyde 3-phosphate (D-ribose 5-phosphate); Saccharomyces pastorianus, Cyberlindnera jadinii, Saccharomyces cerevisiae, Oryctolagus cuniculus, Spinacia oleracea, Lactiplantibacillus pentosus, Rattus norvegicus, Sus scrofa, Homo sapiens [Racker 1961, Horecker 1956, De La Haba 1955, Kochetov 1982b, Mocali 1989, Paoletti 1983, Masri 1988]
- D-xylulose 5-phosphate + D-ribose 5-phosphate <=> sedoheptulose 7-phosphate + D-glyceraldehyde 3-phosphate (D-xylulose); Saccharomyces pastorianus, Cyberlindnera jadinii, Saccharomyces cerevisiae, Oryctolagus cuniculus, Spinacia oleracea, Lactiplantibacillus pentosus [Racker 1961]
- D-xylulose 5-phosphate + D-ribose 5-phosphate <=> sedoheptulose 7-phosphate + D-glyceraldehyde 3-phosphate (DL-glyceraldehyde); Saccharomyces pastorianus, Cyberlindnera jadinii, Saccharomyces cerevisiae, Oryctolagus cuniculus, Spinacia oleracea, Lactiplantibacillus pentosus [Racker 1961, De La Haba 1955]
- D-xylulose 5-phosphate + D-ribose 5-phosphate <=> sedoheptulose 7-phosphate + D-glyceraldehyde 3-phosphate (L-erythrulose); Saccharomyces pastorianus, Cyberlindnera jadinii, Saccharomyces cerevisiae, Oryctolagus cuniculus, Spinacia oleracea, Lactiplantibacillus pentosus, Rattus norvegicus, Sus scrofa [Racker 1961, Horecker 1956, De La Haba 1955, Kochetov 1982b]
- D-xylulose 5-phosphate + D-ribose 5-phosphate <=> sedoheptulose 7-phosphate + D-glyceraldehyde 3-phosphate (allose 6-phosphate, glucose 6-phosphate, formaldehyde); Saccharomyces pastorianus, Cyberlindnera jadinii, Saccharomyces cerevisiae, Oryctolagus cuniculus, Spinacia oleracea, Lactiplantibacillus pentosus [Racker 1961]
- D-xylulose 5-phosphate + D-ribose 5-phosphate <=> sedoheptulose 7-phosphate + D-glyceraldehyde 3-phosphate (and acceptor substrates may be: D-glyceraldehyde 3-phosphate); Saccharomyces pastorianus, Cyberlindnera jadinii, Saccharomyces cerevisiae, Oryctolagus cuniculus, Spinacia oleracea, Lactiplantibacillus pentosus, Rattus norvegicus, Sus scrofa [Racker 1961, Horecker 1956, De La Haba 1955, Kochetov 1982b]
- D-xylulose 5-phosphate + D-ribose 5-phosphate <=> sedoheptulose 7-phosphate + D-glyceraldehyde 3-phosphate (best donor with D-ribose 5-phosphate as acceptor); Homo sapiens [Mocali 1989]
- D-xylulose 5-phosphate + D-ribose 5-phosphate <=> sedoheptulose 7-phosphate + D-glyceraldehyde 3-phosphate (catalyzes reversible transfer of a keto group between several donor and acceptor substrates); Homo sapiens [Mocali 1989]
- D-xylulose 5-phosphate + D-ribose 5-phosphate <=> sedoheptulose 7-phosphate + D-glyceraldehyde 3-phosphate (glycolaldehyde); Saccharomyces pastorianus, Cyberlindnera jadinii, Saccharomyces cerevisiae, Oryctolagus cuniculus, Spinacia oleracea, Lactiplantibacillus pentosus, Rattus norvegicus, Sus scrofa [Racker 1961, De La Haba 1955, Kochetov 1982b]
- D-xylulose 5-phosphate + D-ribose 5-phosphate <=> sedoheptulose 7-phosphate + D-glyceraldehyde 3-phosphate (octulose 8-phosphate); Saccharomyces pastorianus, Cyberlindnera jadinii, Saccharomyces cerevisiae, Oryctolagus cuniculus, Spinacia oleracea, Lactiplantibacillus pentosus [Racker 1961]
- D-xylulose 5-phosphate + D-ribose 5-phosphate <=> sedoheptulose 7-phosphate + D-glyceraldehyde 3-phosphate (sedoheptulose 7-phosphate); Saccharomyces pastorianus, Cyberlindnera jadinii, Saccharomyces cerevisiae, Oryctolagus cuniculus, Spinacia oleracea, Lactiplantibacillus pentosus, Triticum aestivum, Rattus norvegicus, Sus scrofa [Racker 1961, Murphy 1982, Kochetov 1982b]
- D-xylulose 5-phosphate + D-ribose 5-phosphate <=> sedoheptulose 7-phosphate + D-glyceraldehyde 3-phosphate (wide specificity for both reactants: donor substrates may be: fructose 6-phosphate); Saccharomyces pastorianus, Cyberlindnera jadinii, Saccharomyces cerevisiae, Oryctolagus cuniculus, Spinacia oleracea, Lactiplantibacillus pentosus, Alcaligenes faecalis, Rattus norvegicus, Triticum aestivum, Sus scrofa, Homo sapiens [Racker 1961, Domagk 1965, Horecker 1956, De La Haba 1955, Kochetov 1975, Murphy 1982, Kochetov 1982b, Mocali 1989, Paoletti 1983, Masri 1988]
- DL-glyceraldehyde + ? -> ?; Escherichia coli [Sprenger 1995]
- DL-glyceraldehyde + hydroxypyruvate -> ? + CO2; Geobacillus stearothermophilus [Abdoul-Zabar 2013]
- DL-glyceraldehyde 3-phosphate + ? -> ?; Escherichia coli, Saccharomyces cerevisiae [Sprenger 1995, Schenk 1998]
- formaldehyde + ? -> ?; Escherichia coli [Sprenger 1995]
- fructose 6-phosphate + ? -> ?; Escherichia coli, Homo sapiens, Spinacia oleracea, Saccharomyces cerevisiae [Sprenger 1995, Schenk 1998]
- fructose-6-phosphate + hydroxypyruvate -> ?; Plasmodium falciparum [Joshi 2008]
- glycolaldehyde + ? -> ?; Escherichia coli [Sprenger 1995]
- glycolaldehyde + hydroxypyruvate -> L-erythrulose + CO2; Geobacillus stearothermophilus [Abdoul-Zabar 2013]
- glycolaldehyde + pyruvate -> 3,4-dihydroxy-2-butanone + CO2; Escherichia coli [Yu 2020]
- hexanal + 2-oxoheptanoic acid -> 7-hydroxydodecan-6-one + CO2; Escherichia coli [Yu 2020]
- hexanal + pyruvate -> 2-hydroxyheptanal + CO2; Escherichia coli [Yu 2020]
- hydroxypyruvate + ? -> ?; Escherichia coli [Sprenger 1995]
- hydroxypyruvate + D-glyceraldehyde 3-phosphate -> CO2 + ribulose 5-phosphate; Saccharomyces pastorianus, Cyberlindnera jadinii, Saccharomyces cerevisiae, Oryctolagus cuniculus, Spinacia oleracea, Lactiplantibacillus pentosus, Escherichia coli [Racker 1961, De La Haba 1955, Miller 2007]
- hydroxypyruvate + D-glyceraldehyde 3-phosphate -> CO2 + ribulose 5-phosphate (enantioselective); Saccharomyces cerevisiae, Spinacia oleracea [Demuynck 1990]
- hydroxypyruvate + D-glyceraldehyde 3-phosphate => CO2 + ribulose 5-phosphate; Rattus norvegicus, Sus scrofa, Saccharomyces cerevisiae [Kochetov 1982b]
- hydroxypyruvate + D-ribose 5-phosphate -> sedoheptulose 7-phosphate +; Craterostigma plantagineum [Zhang 2016]
- hydroxypyruvate + D-ribose-5-phosphate => D-sedoheptulose 7-phosphate; Escherichia coli [Klaus 2017]
- hydroxypyruvate + ferricyanide + H2O -> glycolic acid + ferrocyanide + ?; Saccharomyces cerevisiae [Golbik 2005]
- hydroxypyruvate + glycolaldehyde -> erythrulose + ?; Saccharomyces cerevisiae [Golbik 2005]
- hydroxypyruvate + glycolaldehyde -> L-erythrulose + ?; Escherichia coli [Hibbert 2007, Hibbert 2008, Klaus 2017]
- hydroxypyruvate + ribose 5-phosphate -> sedoheptulose 7-phosphate + ?; Saccharomyces cerevisiae, Escherichia coli [De La Haba 1955, Schenk 1998]
- L-arabinose + ? -> ?; Spinacia oleracea [Schenk 1998]
- L-arabinose + lithium beta-hydroxypyruvate -> L-gluco-heptulose + CO2 + Li+ (48% conversion after 24 h); Escherichia coli [Subrizi 2016]
- L-erythrulose + D-ribose-5-phosphate -> D-sedoheptulose 7-phosphate + glycolaldehyde; Geobacillus stearothermophilus [Abdoul-Zabar 2013]
- L-erythrulose + ribose 5-phosphate -> ?; Saccharomyces cerevisiae [Racker 1961, De La Haba 1955]
- L-glyceraldehyde + hydroxypyruvate -> L-ribulose + ? (minor reactivity); Geobacillus stearothermophilus [Abdoul Zabar 2015]
- L-lactaldehyde + hydroxypyruvate -> 5-deoxy-L-ribulose + ? (minor reactivity); Geobacillus stearothermophilus [Abdoul Zabar 2015]
- L-lyxose + ? -> ?; Spinacia oleracea [Schenk 1998]
- Li-hydroxypyruvate + propionaldehyde -> 1,3-dihydroxypentan-2-one + ?; Escherichia coli [Hibbert 2008]
- lithium beta-hydroxypyruvate + glycolaldehyde -> L-erythrulose + ?; Escherichia coli [Matosevic 2009]
- N-acetyl-O'-(2R,3S,5-trihydroxy-4-oxopentyl)-L-tyrosine ethyl ester + D-ribose 5-phosphate -> N-acetyl-O-[(2R)-2-hydroxy-3-oxopropyl]-L-tyrosine + D-sedoheptulose 7-phosphate (transketolase catalyzes the hydroxyacetyl group transfer from the donor substrate N-acetyl-O'-(2R,3S,5-trihydroxy-4-oxopentyl)-L-tyrosine ethyl ester to D-ribose-5-phosphate, the natural acceptor substrate of transketolase. Transketolase catalyzes C2-C3 bond cleavage from N-acetyl-O'-(2R,3S,5-trihydroxy-4-oxopentyl)-L-tyrosine ethyl ester); Saccharomyces cerevisiae [Charmantray 2008]
- pentanal + 2-oxohexanoic acid -> 6-hydroxydecan-5-one + CO2; Escherichia coli [Yu 2020]
- pentanal + pyruvate -> 2-hydroxyhexanal + CO2; Escherichia coli [Yu 2020]
- propanal + glycolaldehyde -> (3S)-1,3-dihydroxypentan-2-one; Geobacillus stearothermophilus, Escherichia coli [Yi 2015, Payongsri 2015]
- propionaldehyde + 2-oxobutanoic acid -> 4-hydroxyhexan-3-one + CO2; Escherichia coli [Yu 2020]
- propionaldehyde + pyruvate -> 2-hydroxybutanal + CO2; Escherichia coli [Yu 2020]
- ribulose 5-phosphate + ribose 5-phosphate -> a heptulose phosphate + glyceraldehyde 3-phosphate (ribulose is cleaved and ribose acts as acceptor); Saccharomyces cerevisiae [De La Haba 1955]
- sedoheptulose 7-phosphate + ? -> ?; Escherichia coli [Sprenger 1995]
- sedoheptulose 7-phosphate + D-glyceraldehyde 3-phosphate -> D-ribose 5-phosphate + D-xylulose 5-phosphate; Craterostigma plantagineum [Zhang 2016]

Cofactors:
- as opposed to the kinetically stabilized carbanion/enamine intermediate in transketolase when reconstituted with the native cofactor, 2-(1,2-dihydroxyethyl)-4'-monomethylaminothiamin diphosphate is rapidly released from the active centers during turnover and accumulates in the medium on a preparative scale; Saccharomyces cerevisiae [Meshalkina 2008]
- NAD+; Chlamydomonas reinhardtii [Pasquini 2017]
- thiamine diphosphate; Alcaligenes faecalis, Rattus norvegicus, Spinacia oleracea, Saccharomyces cerevisiae, Cyberlindnera jadinii, Saccharomyces pastorianus, Triticum aestivum, Homo sapiens, Escherichia coli, Mus musculus, synthetic construct, Leishmania mexicana, Plasmodium falciparum, Ligilactobacillus salivarius, Geobacillus stearothermophilus, Bacillus methanolicus, Arabidopsis thaliana, Salmonella enterica subsp. enterica serovar Typhimurium, Craterostigma plantagineum, Scheffersomyces stipitis [Domagk 1965, Horecker 1956, De La Haba 1955, Klein 1977, Kochetov 1975, Saitou 1974, Kochetov 1982a, Egan 1981, Murphy 1982, Mocali 1989, Schellenberg 1982, Sprenger 1995, Esakova 2004, Sevostyanova 2006, Lee 2008, Thomas 2008a, Le Huerou 2008, Aucamp 2008, Miller 2007, Chen 2007, Alexander-Kaufman 2009, Naula 2008, Hibbert 2007, Hibbert 2008, Joshi 2008]
- thiamine diphosphate; further papers [Lukacik 2015, Abdoul-Zabar 2013, Abdoul Zabar 2015, Kochetov 2014, Solovjeva 2016, Markert 2014, Yi 2015, Sheng 2013, Khozaei 2015, Solovjeva 2018, Payongsri 2015, Yu 2020, Subrizi 2016, Saravanan 2017, Klaus 2017, Shaw 2018, Zhang 2016, Mesquita 2015, Hsu 2016, Affaticati 2016, Zhao 2018]
- thiamine diphosphate (0.9 mol thiamine diphosphate per mol subunit); Oryctolagus cuniculus [Masri 1988]
- thiamine diphosphate (1 catalytic site per enzyme molecule); Spinacia oleracea [Demuynck 1990]
- thiamine diphosphate (2 catalytic sites per enzyme molecule); Saccharomyces cerevisiae [Demuynck 1990]
- thiamine diphosphate (2 mol thiamine diphosphate per mol enzyme); Rattus norvegicus, Sus scrofa, Saccharomyces cerevisiae [Kochetov 1982b, Philippov 1980, Paoletti 1986]
- thiamine diphosphate (Km value in presence of Mg2+ is 0.057 mM, in presence of Ca2+ 0.003 mM); Mycobacterium tuberculosis [Shcherbakova 2022]
- thiamine diphosphate (Km value is 0.074 mM); Homo sapiens [Meshalkina 2010]
- thiamine diphosphate (Km-value 0.0018 mM); Cereibacter sphaeroides [Bobst 2004]
- thiamine diphosphate (additional thiamine does not enhance activity); Homo sapiens, Rattus norvegicus, Oryctolagus cuniculus, Mus musculus [Takeuchi 1986, Paoletti 1983, Masri 1988, Blass 1982, Heinrich 1971]
- thiamine diphosphate (an active site cleft is formed between the two monomeric units allowing the cofactors thiamine diphosphate and Mg2+ to bind, such that the N-terminal domain I of chain A binds the diphosphate moiety of thiamine diphosphate, and domain II of chain B interacts with the aminopyrimidine ring. The diphosphate moiety of thiamine diphosphate is anchored in place through a number of hydrogen bonds formed with residues Thr48, His85, Ser176, Asp177, Gly178, Asn207, Ile209 and His283 from one monomer, crystallization data); Mycobacterium tuberculosis [Fullam 2012]
- thiamine diphosphate (application of a theoretical model of interactions between ligand-binding sites in a dimeric protein for the analysis of thiamine diphosphate binding to yeast transketolase); Saccharomyces cerevisiae [Ospanov 2006]
- thiamine diphosphate (bound at the subunit interface); Escherichia coli [Asztalos 2007]
- thiamine diphosphate (dependent on); Chlamydomonas reinhardtii, Geobacillus stearothermophilus, Escherichia coli [Pasquini 2017, Zhou 2017, Baierl 2018]
- thiamine diphosphate (donor substrates (e.g. hydroxypyruvate or dihydroxyacetone) increase the affiniffty of the coenzyme for transketolase, whereas acceptor substrates do not. The effect of the substrate on the interaction of the coenzyme with apotransketolase and on stability of the reconstituted holoenzyme is caused by generation of 2-(alpha,beta-dihydroxyethyl)thiamine diphosphate (an intermediate product of the transketolase reaction), which has higher affinity for apotransketolase than thiamine diphosphate); Saccharomyces cerevisiae [Esakova 2005a]
- thiamine diphosphate (homology modeling. The aminopyrimidine ring of thiamine diphosphate establishes weak hydrogen bonds, main interactions are focused on the diphosphate moiety, which maintains seven stable hydrogen bonds. H77, which forms a hydrogen bond with the diphosphate, is a conserved residue. Presence of a substrate channel); Homo sapiens [Obiol-Pardo 2009]
- thiamine diphosphate (i.e. functional form of vitamin B1); Saccharomyces cerevisiae, Spinacia oleracea [Demuynck 1990]
- thiamine diphosphate (in the presence of Ca2+, the active centers of transketolase differ in their affinity for thiamine diphosphate by approximately one order of magnitude. Hemiholotransketolase 1 is the enzyme in which the only functional active center is the one exhibiting higher affinity for thiamine diphosphate. When adding an equimolar amount of thiamine diphosphate to apotransketolase, it becomes completely bound to the 1 active center and is not dissociated from it in the course of subsequent experiments. Hemiholotransketolase 2 is the enzyme in which the only functional active center is the one exhibiting lower affinity for the coenzyme. In order to obtain this species of transketolase, active center 1, the affinity of which for thiamine diphosphate is higher, is to be blocked by an inactive analogue of the coenzyme, hydroxythiamine diphosphate); Saccharomyces cerevisiae [Yurshev 2007]
- thiamine diphosphate (interaction with the coenzyme binding site of the enzyme is described); Saccharomyces cerevisiae [Kochetov 2005]
- thiamine diphosphate (not thiamine, thiamine mono-or triphosphate); Saccharomyces pastorianus, Cyberlindnera jadinii, Saccharomyces cerevisiae, Oryctolagus cuniculus, Spinacia oleracea, Lactiplantibacillus pentosus, Homo sapiens [Racker 1961, Warnock 1982, Takeuchi 1986]
- thiamine diphosphate (requirement, thiamine diphosphate protein, tightly bound); Mus musculus, Homo sapiens [Blass 1982, Heinrich 1971]
- thiamine diphosphate (theoretical analysis of interaction between thiamine diphosphate-binding sites of transketolase and determination of equilibrium and kinetic constants of individual stages of the interaction between thiamine diphosphate and the apoenzyme in the presence of Ca2+); Saccharomyces cerevisiae [Ospanov 2007a]
- thiamine diphosphate (thiamine B-ring is an essential component of catalysis); Homo sapiens [Thomas 2008b]
- thiamine diphosphate (thiamine diphosphate increases the stability of the apoenzyme regardless of wether Mg2+ or Ca2+ is present in the medium); Saccharomyces cerevisiae [Esakova 2005b]
- thiamine diphosphate (two lysine residues and a serine interact with the beta-phosphate of thiamine diphosphate. Residue Gln189 spans over the thiazolium moiety of thiamine diphosphate); Homo sapiens [Mitschke 2010]
- thiamine diphosphate (two-step mechanism of interaction of thiamine diphosphate with transketolase. Formation of inactive intermediate complex followed by its transformation into catalytically active holoenzyme); Saccharomyces cerevisiae [Ospanov 2007b]
- thiamine diphosphate (with different affinities for the cofactor); Rattus norvegicus, Sus scrofa, Saccharomyces cerevisiae [Kochetov 1982b]

References:
[Teige 1989] Teige, M.; Melzer, M.; Suss, K.H. Purification, properties and in situ localization of the amphibolic enzymes D-ribulose 5-phosphate 3-epimerase and transketolase from spinach chloroplasts (1989), Eur. J. Biochem., 252, 237-244.
[Racker 1961] Racker, E. Transketolase (1961), The Enzymes, 2nd Ed. (Boyer, P. D. , Lardy, H. , Myrbäck, K. , eds. ), 5, 397-406.
[Domagk 1965] Domagk, G.F.; Horecker, B.L. Fructose ane erythrose metabolism in Alcaligensis faecalis (1965), Arch. Biochem. Biophys., 109, 342-349.
[Horecker 1956] Horecker, B.L.; Smyrniotis, P.Z.; Hurwitz, J. The role of xylulose 5-phosphate in the transketolase reaction (1956), J. Biol. Chem., 223, 1009-1019.
[De La Haba 1955] De La Haba, G.; Leder, I.G.; Racker, E. Crystalline transketolase from bakers yeast: isolation and properties (1955), J. Biol. Chem., 214, 409-426.
[Klein 1977] Klein, H.; Brand, K. Purification and properties of transketolase from Candida utilis (1977), Hoppe-Seyler's Z. Physiol. Chem., 358, 1325-1337.
[Kochetov 1975] Kochetov, G.A.; Philippov, P.P.; Razjivin, A.P.; Tikhomirova, N.K. Kinetics of reconstruction of holo-transketolase (1975), FEBS Lett., 53, 211-212.
[Saitou 1974] Saitou, S.; Ozawa, T.; Tomita, I. The purification and some properties of brewers yeast apotransketolase (1974), FEBS Lett., 40, 114-118.
[Kochetov 1982a] Kochetov, G.A. Determination of transketolase activity via ferricyanide reduction (1982), Methods Enzymol., 89, 43-44.
[Egan 1981] Egan, R.M.; Sable, H.Z. Transketolase kinetics. The slow reconstitution of the holoenzyme is due to rate-limiting dimerization of the subunits (1981), J. Biol. Chem., 256, 4877-4883.
[Demuynck 1990] Demuynck, C.; Fisson, F.; Bennani-Baiti, I.; Samaki, H.; Mani, J.C. Immunoaffinity purification of transketolases from yeast and spnich leaves (1990), Agric. Biol. Chem., 54, 3073-3078.
[Murphy 1982] Murphy, D.J.; Walker, D.A. The properties from transketolase from photosynthetic tissue (1982), Planta, 155, 316-320.
[Kochetov 1982b] Kochetov, G.A. Transketolase from yeast, rat liver, and pig liver (1982), Methods Enzymol., 90, 209-223.
[Philippov 1980] Philippov, P.P.; Shestakova, I.K.; Tikhomirova, N.K.; Kochetov, G.A. Characterization and properties of pig liver transketolase (1980), Biochim. Biophys. Acta, 613, 359-369.
[Mocali 1989] Mocali, A.; Paoletti, F. Transketolase from human leukocytes. Isolation, properties and induction of polyclonal antibodies (1989), Eur. J. Biochem., 180, 213-219.
[Warnock 1982] Warnock, L.G.; Prudhomme, C.R. The isolation and preliminary characterization of apotransketolase from human erythrocytes (1982), Biochem. Biophys. Res. Commun., 106, 719-723.
[Takeuchi 1986] Takeuchi, T.; Nishino, K.; Itokawa, Y. Purification and characterization of, and preparation of an antibody to, transketolase from human red blood cells (1986), Biochim. Biophys. Acta, 872, 24-32.
[Paoletti 1986] Paoletti, F.; Aldinucci, D. Immunoaffinity purification of rat liver transketolase: evidence for multiple forms of the enzyme (1986), Arch. Biochem. Biophys., 245, 212-219.
[Paoletti 1983] Paoletti, F. Purification and properties of transketolase from fresh rat liver (1983), Arch. Biochem. Biophys., 222, 489-496.
[Schellenberg 1982] Schellenberg, G.D.; Wilson, N.M.; Copeland, B.R.; Furlong, C.E. Transketolase from human red blood cells (1982), Methods Enzymol., 90, 223-228.
[Masri 1988] Masri, S.W.; Ali, M.; Gubler, C.J. Isolation of transketolase from rabbit liver and comparison of some of its kinetic properties with transketolase from other sources (1988), Comp. Biochem. Physiol. B, 90, 167-172.
[Blass 1982] Blass, J.P.; Piacentini, S.; Boldizsar, E.; Baker, A. Kinetic studies of mouse brain transketolase (1982), J. Neurochem., 39, 729-733.
[Heinrich 1971] Heinrich, P.C.; Wiss, O. Transketolase from human erythrocytes. Purification and properties (1971), Helv. Chim. Acta, 54, 2658-2668.
[Nilsson 1997] Nilsson, U.; Meshalkina, L.; Lindqvist, Y.; Schneider, G. Examination of substrate binding in thiamin diphosphate-dependent transketolase by protein crystallography and site-directed mutagenesis (1997), J. Biol. Chem., 272, 1864-1869.
[Nilsson 1998] Nilsson, U.; Hecquet, L.; Gefflaut, T.; Guerard, C.; Schneider, G. Asp477 is a determinant of the enantioselectivity in yeast transketolase (1998), FEBS Lett., 424, 49-52.
[Kovina 2000] Kovina, M.V.; Tikhonova, O.V.; Solov'eva, O.N.; Bykova, I.A.; Ivanov, A.S.; Kochetov, G.A. Influence of transketolase substrates on its conformation (2000), Biochem. Biophys. Res. Commun., 275, 968-972.
[Fiedler 2001] Fiedler, E.; Golbik, R.; Schneider, G.; Tittmann, K.; Neef, H.; Konig, S.; Hubner, G. Examination of donor substrate conversion in yeast transketolase (2001), J. Biol. Chem., 276, 16051-16058.
[Flechner 1996] Flechner, A.; Dressen, U.; Westhoff, P.; Henze, K.; Schnarrenberger, C.; Martin, W. Molecular characterization of transketolase (EC 2.2.1.1) active in the Calvin cycle of spinach chloroplasts (1996), Plant Mol. Biol., 32, 475-484.
[Sprenger 1995] Sprenger, G.A.; Schoerken, U.; Sprenger, G.; Sahm, H. Transketolase A of Escherichia coli K12. Purification and properties of the enzyme from recombinant strains (1995), Eur. J. Biochem., 230, 525-532.
[Gyamerah 1997] Gyamerah, M.; Willetts, A.J. Kinetics of overexpressed transketolase from Escherichia coli JM 107/pQR 700 (1997), Enzyme Microb. Technol., 20, 127-134.
[Schneider 1998] Schneider, G.; Lindqvist, Y. Crystallography and mutagenesis of transketolase: mechanistic implications for enzymic thiamin catalysis (1998), Biochim. Biophys. Acta, 1385, 387-398.
[Schenk 1998] Schenk, G.; Duggleby, R.G.; Nixon, P.F. Properties and functions of the thiamin diphosphate dependent enzyme transketolase (1998), Int. J. Biochem. Cell Biol., 30, 1297-1318.
[Bobst 2004] Bobst, C.E.; Tabita, F.R. The role of cysteine 160 in thiamine diphosphate binding of the Calvin-Benson-Bassham cycle transketolase of Rhodobacter sphaeroides (2004), Arch. Biochem. Biophys., 426, 43-54.
[Esakova 2004] Esakova, O.A.; Meshalkina, L.E.; Golbik, R.; Hubner, G.; Kochetov, G.A. Donor substrate regulation of transketolase (2004), Eur. J. Biochem., 271, 4189-4194.
[Golbik 2005] Golbik, R.; Meshalkina, L.E.; Sandalova, T.; Tittmann, K.; Fiedler, E.; Neef, H.; Konig, S.; Kluger, R.; Kochetov, G.A.; Schneider, G.; Hubner, G. Effect of coenzyme modification on the structural and catalytic properties of wild-type transketolase and of the variant E418A from Saccharomyces cerevisiae (2005), Febs J., 272, 1326-1342.
[Esakova 2005a] Esakova, O.A.; Khanova, E.A.; Meshalkina, L.E.; Golbik, R.; Huebner, G.; Kochetov, G.A. Effect of transketolase substrates on holoenzyme reconstitution and stability (2005), Biochemistry, 70, 770-776.
[Sevostyanova 2006] Sevostyanova, I.A.; Solovjeva, O.N.; Kochetov, G.A. Two methods for determination of transketolase activity (2006), Biochemistry, 71, 560-562.
[Ospanov 2007a] Ospanov, R.V.; Kochetov, G.A.; Kurganov, B.I. Influence of donor substrate on kinetic parameters of thiamine diphosphate binding to transketolase (2007), Biochemistry, 72, 84-92.
[Ospanov 2006] Ospanov, R.; Kochetov, G.; Kurganov, B. Theoretical model of interactions between ligand-binding sites in a dimeric protein and its application for the analysis of thiamine diphosphate binding to yeast transketolase (2006), Biophys. Chem., 124, 106-114.
[Kochetov 2005] Kochetov, G.A.; Sevostyanova, I.A. Binding of the coenzyme and formation of the transketolase active center (2005), IUBMB Life, 57, 491-497.
[Esakova 2005b] Esakova, O.A.; Meshalkina, L.E.; Kochetov, G.A. Effects of transketolase cofactors on its conformation and stability (2005), Life Sci., 78, 8-13.
[Lee 2008] Lee, J.Y.; Cheong, D.E.; Kim, G.J. A novel assay system for the measurement of transketolase activity using xylulokinase from Saccharomyces cerevisiae (2008), Biotechnol. Lett., 30, 899-904.
[Yurshev 2007] Yurshev, V.A.; Sevostyanova, I.A.; Solovjeva, O.N.; Zabrodskaya, S.V.; Kochetov, G.A. Nonequivalence of transketolase active centers with respect to acceptor substrate binding (2007), Biochem. Biophys. Res. Commun., 361, 1044-1047.
[Meshalkina 2008] Meshalkina, L.E.; Kochetov, G.A.; Brauer, J.; Huebner, G.; Tittmann, K.; Golbik, R. New evidence for cofactors amino group function in thiamin catalysis by transketolase (2008), Biochem. Biophys. Res. Commun., 366, 692-697.
[Asztalos 2007] Asztalos, P.; Parthier, C.; Golbik, R.; Kleinschmidt, M.; Huebner, G.; Weiss, M.S.; Friedemann, R.; Wille, G.; Tittmann, K. Strain and near attack conformers in enzymic thiamin catalysis: X-ray crystallographic snapshots of bacterial transketolase in covalent complex with donor ketoses xylulose 5-phosphate and fructose 6-phosphate, and in noncovalent complex with acceptor aldose ribose 5-phosphate (2007), Biochemistry, 46, 12037-12052.
[Ospanov 2007b] Ospanov, R.V.; Kochetov, G.A.; Kurganov, B.I. Influence of donor substrate on kinetic parameters of thiamine diphosphate binding to transketolase (2007), Biochemistry (Moscow), 72, 84-92.
[Thomas 2008a] Thomas, A.A.; Le Huerou, Y.; De Meese, J.; Gunawardana, I.; Kaplan, T.; Romoff, T.T.; Gonzales, S.S.; Condroski, K.; Boyd, S.A.; Ballard, J.; Bernat, B.; DeWolf, W.; Han, M.; Lee, P.; Lemieux, C.; Pedersen, R.; Pheneger, J.; Poch, G.; Smith, D.; Sullivan, F.; Weiler, S.; Wright, S.K.; Lin, J.; Brandhuber, B.; Vigers, G. Synthesis, in vitro and in vivo activity of thiamine antagonist transketolase inhibitors (2008), Bioorg. Med. Chem. Lett., 18, 2206-2210.
[Le Huerou 2008] Le Huerou, Y.; Gunawardana, I.; Thomas, A.A.; Boyd, S.A.; de Meese, J.; Dewolf, W.; Gonzales, S.S.; Han, M.; Hayter, L.; Kaplan, T.; Lemieux, C.; Lee, P.; Pheneger, J.; Poch, G.; Romoff, T.T.; Sullivan, F.; Weiler, S.; Wright, S.K.; Lin, J. Prodrug thiamine analogs as inhibitors of the enzyme transketolase (2008), Bioorg. Med. Chem. Lett., 18, 505-508.
[Thomas 2008b] Thomas, A.A.; De Meese, J.; Le Huerou, Y.; Boyd, S.A.; Romoff, T.T.; Gonzales, S.S.; Gunawardana, I.; Kaplan, T.; Sullivan, F.; Condroski, K.; Lyssikatos, J.P.; Aicher, T.D.; Ballard, J.; Bernat, B.; DeWolf, W.; Han, M.; Lemieux, C.; Smith, D.; Weiler, S.; Wright, S.K.; Vigers, G.; Brandhuber, B. Non-charged thiamine analogs as inhibitors of enzyme transketolase (2008), Bioorg. Med. Chem. Lett., 18, 509-512.
[Aucamp 2008] Aucamp, J.P.; Martinez-Torres, R.J.; Hibbert, E.G.; Dalby, P.A. A microplate-based evaluation of complex denaturation pathways: structural stability of Escherichia coli transketolase (2008), Biotechnol. Bioeng., 99, 1303-1310.
[Miller 2007] Miller, O.J.; Hibbert, E.G.; Ingram, C.U.; Lye, G.J.; Dalby, P.A. Optimisation and evaluation of a generic microplate-based HPLC screen for transketolase activity (2007), Biotechnol. Lett., 29, 1759-1770.
[Chen 2007] Chen, B.H.; Baganz, F.; Woodley, J.M. Modelling and optimization of a transketolase-mediated carbon-carbon bond formation reaction (2007), Chem. Eng. Sci., 62, 3178-3184.
[Alexander-Kaufman 2009] Alexander-Kaufman, K.; Harper, C. Transketolase: Observations in alcohol-related brain damage research (2009), Int. J. Biochem. Cell Biol., 41, 717-720.
[Naula 2008] Naula, C.; Alibu, V.P.; Brock, J.M.; Veitch, N.J.; Burchmore, R.J.; Barrett, M.P. A new erythrose 4-phosphate dehydrogenase coupled assay for transketolase (2008), J. Biochem. Biophys. Methods, 70, 1185-1187.
[Hibbert 2007] Hibbert, E.G.; Senussi, T.; Costelloe, S.J.; Lei, W.; Smith, M.E.; Ward, J.M.; Hailes, H.C.; Dalby, P.A. Directed evolution of transketolase activity on non-phosphorylated substrates (2007), J. Biotechnol., 131, 425-432.
[Hibbert 2008] Hibbert, E.G.; Senussi, T.; Smith, M.E.; Costelloe, S.J.; Ward, J.M.; Hailes, H.C.; Dalby, P.A. Directed evolution of transketolase substrate specificity towards an aliphatic aldehyde (2008), J. Biotechnol., 134, 240-245.
[Joshi 2008] Joshi, S.; Singh, A.R.; Kumar, A.; Misra, P.C.; Siddiqi, M.I.; Saxena, J.K. Molecular cloning and characterization of Plasmodium falciparum transketolase (2008), Mol. Biochem. Parasitol., 160, 32-41.
[Charmantray 2008] Charmantray, F.; Helaine, V.; Lasikova, A.; Legeret, B.; Hecquet, L. Chemoenzymatic synthesis of L-tyrosine derivative for a transketolase assay (2008), Tetrahedron Lett., 49, 3229-3233.
[Matosevic 2009] Matosevic, S.; Lye, G.J.; Baganz, F. Design and characterization of a prototype enzyme microreactor: Quantification of immobilized transketolase kinetics (2009), Biotechnol. Prog., 26, 118-126.
[Obiol-Pardo 2009] Obiol-Pardo, C.; Rubio-Martinez, J. Homology modeling of human transketolase: description of critical sites useful for drug design and study of the cofactor binding mode (2009), J. Mol. Graph. Model., 27, 723-734.
[Meshalkina 2010] Meshalkina, L.E.; Solovjeva, O.N.; Khodak, Y.A.; Drutsa, V.L.; Kochetov, G.A. Isolation and properties of human transketolase (2010), Biochemistry (Moscow), 75, 873-880.
[Mitschke 2010] Mitschke, L.; Parthier, C.; Schroeder-Tittmann, K.; Coy, J.; Luedtke, S.; Tittmann, K. The crystal structure of human transketolase and new insights into its mode of action (2010), J. Biol. Chem., 285, 31559-31570.
[Fullam 2012] Fullam, E.; Pojer, F.; Bergfors, T.; Jones, T.; Cole, S. Structure and function of the transketolase from Mycobacterium tuberculosis and comparison with the human enzyme (2012), Open Biology, 2, 110026.
[Lukacik 2015] Lukacik, P.; Lobley, C.M.; Bumann, M.; Arena de Souza, V.; Owens, R.J.; OToole, P.W.; Walsh, M.A. High-resolution structures of Lactobacillus salivarius transketolase in the presence and absence of thiamine pyrophosphate (2015), Acta Crystallogr. Sect. F, 71, 1327-1334.
[Abdoul-Zabar 2013] Abdoul-Zabar, J.; Sorel, I.; Helaine, V.; Charmantray, F.; Devamani, T.; Yi, D.; De Berardinis, V.; Louis, D.; Marliere, P.; Fessner, W.; Hecquet, L. Thermostable transketolase from Geobacillus stearothermophilus: Characterization and catalytic properties (2013), Adv. Synth. Catal., 355, 116-128.
[Abdoul Zabar 2015] Abdoul Zabar, J.; Lorilliere, M.; Yi, D.; Thangavelu, S.; Devamani, T.; Nauton, L.; Charmantray, F.; Helaine, V.; Fessner, W.; Hecquet, L. Engineering a thermostable transketolase for unnatural conversion of (2S)-hydroxyaldehydes (2015), Adv. Synth. Catal., 357, 1715-1720.
[Kochetov 2014] Kochetov, G.A.; Solovjeva, O.N. Structure and functioning mechanism of transketolase (2014), Biochim. Biophys. Acta, 1844, 1608-1618.
[Solovjeva 2016] Solovjeva, O.N.; Kovina, M.V.; Kochetov, G.A. Substrate inhibition of transketolase (2016), Biochim. Biophys. Acta, 1864, 280-282.
[Markert 2014] Markert, B.; Stolzenberger, J.; Brautaset, T.; Wendisch, V.F. Characterization of two transketolases encoded on the chromosome and the plasmid pBM19 of the facultative ribulose monophosphate cycle methylotroph Bacillus methanolicus (2014), BMC Microbiol., 14, 7.
[Yi 2015] Yi, D.; Saravanan, T.; Devamani, T.; Charmantray, F.; Hecquet, L.; Fessner, W.D. A thermostable transketolase evolved for aliphatic aldehyde acceptors (2015), Chem. Commun. (Camb.), 51, 480-483.
[Sheng 2013] Sheng, X.; Liu, Y.; Liu, C. Theoretical studies on the common catalytic mechanism of transketolase by using simplified models (2013), J. Mol. Graph. Model., 39, 23-28.
[Khozaei 2015] Khozaei, M.; Fisk, S.; Lawson, T.; Gibon, Y.; Sulpice, R.; Stitt, M.; Lefebvre, S.C.; Raines, C.A. Overexpression of plastid transketolase in tobacco results in a thiamine auxotrophic phenotype (2015), Plant Cell, 27, 432-447.
[Pasquini 2017] Pasquini, M.; Fermani, S.; Tedesco, D.; Sciabolini, C.; Crozet, P.; Naldi, M.; Henri, J.; Vothknecht, U.; Bertucci, C.; Lemaire, S.D.; Zaffagnini, M.; Francia, F. Structural basis for the magnesium-dependent activation of transketolase from Chlamydomonas reinhardtii (2017), Biochim. Biophys. Acta, 1861, 2132-2145 .
[Solovjeva 2018] Solovjeva, O.N.; Kovina, M.V.; Zavialova, M.G.; Zgoda, V.G.; Shcherbinin, D.S.; Kochetov, G.A. New in the mechanism of one-substrate transketolase reaction (2018), Biosci. Rep., 40, BSR20180246 .
[Zhou 2017] Zhou, C.; Saravanan, T.; Lorilliere, M.; Wei, D.; Charmantray, F.; Hecquet, L.; Fessner, W.D.; Yi, D. Second-generation engineering of a thermostable transketolase (TKGst) for aliphatic aldehyde acceptors with either improved or reversed stereoselectivity (2017), ChemBioChem, 18, 455-459 .
[Baierl 2018] Baierl, A.; Theorell, A.; Mackfeld, U.; Marquardt, P.; Hoffmann, F.; Moers, S.; Noeh, K.; Buchholz, P.; Pleiss, J.; Pohl, M. Towards a mechanistic understanding of factors controlling the stereoselectivity of transketolase (2018), ChemCatChem, 10, 2601-2611 .
[Payongsri 2015] Payongsri, P.; Steadman, D.; Hailes, H.C.; Dalby, P.A. Second generation engineering of transketolase for polar aromatic aldehyde substrates (2015), Enzyme Microb. Technol., 71, 45-52 .
[Yu 2020] Yu, H.; Hernandez Lopez, R.I.; Steadman, D.; Mendez-Sanchez, D.; Higson, S.; Cazares-Koerner, A.; Sheppard, T.D.; Ward, J.M.; Hailes, H.C.; Dalby, P.A. Engineering transketolase to accept both unnatural donor and acceptor substrates and produce alpha-hydroxyketones (2020), FEBS J., 287, 1758-1776 .
[Subrizi 2016] Subrizi, F.; Cardenas-Fernandez, M.; Lye, G.; Ward, J.; Dalby, P.; Sheppard, T.; Hailes, H. Transketolase catalysed upgrading of L-arabinose The one-step stereoselective synthesis of L-gluco-heptulose (2016), Green Chem., 18, 3158-3165 .
[Saravanan 2017] Saravanan, T.; Reif, M.; Yi, D.; Lorilliere, M.; Charmantray, F.; Hecquet, L.; Fessner, W. Engineering a thermostable transketolase for arylated substrates (2017), Green Chem., 19, 481-489 .
[Klaus 2017] Klaus, A.; Pfirrmann, T.; Glomb, M.A. Transketolase A from E. coli significantly suppresses protein glycation by glycolaldehyde and glyoxal in vitro (2017), J. Agric. Food Chem., 65, 8196-8202 .
[Shaw 2018] Shaw, J.A.; Henard, C.A.; Liu, L.; Dieckman, L.M.; Vazquez-Torres, A.; Bourret, T.J. Salmonella enterica serovar Typhimurium has three transketolase enzymes contributing to the pentose phosphate pathway (2018), J. Biol. Chem., 293, 11271-11282 .
[Zhang 2016] Zhang, Q.; Linnemann, T.V.; Schreiber, L.; Bartels, D. The role of transketolase and octulose in the resurrection plant Craterostigma plantagineum (2016), J. Exp. Bot., 67, 3551-3559 .
[Mesquita 2015] Mesquita, A.; Tabara, L.C.; Martinez-Costa, O.; Santos-Rodrigo, N.; Vincent, O.; Escalante, R. Dissecting the function of Atg1 complex in Dictyostelium autophagy reveals a connection with the pentose phosphate pathway enzyme transketolase (2015), Open Biology, 5, 150088 .
[Hsu 2016] Hsu, L.J.; Hsu, N.S.; Wang, Y.L.; Wu, C.J.; Li, T.L. Structural and biochemical interrogation on transketolase from Pichia stipitis for new functionality (2016), Protein Eng. Des. Sel., 29, 513-522 .
[Affaticati 2016] Affaticati, P.E.; Dai, S.B.; Payongsri, P.; Hailes, H.C.; Tittmann, K.; Dalby, P.A. Structural analysis of an evolved transketolase reveals divergent binding modes (2016), Sci. Rep., 6, 35716 .
[Zhao 2018] Zhao, B.; Huo, J.; Liu, N.; Zhang, J.; Dong, J. Transketolase is identified as a target of herbicidal substance alpha-terthienyl by proteomics (2018), Toxins, 10, 41 .
[Shcherbakova 2022] Shcherbakova, T.A.; Baldin, S.M.; Shumkov, M.S.; Gushchina, I.V.; Nilov, D.K.; Svedas, V.K. Isolation and biochemical characterization of recombinant transketolase from Mycobacterium tuberculosis (2022), Acta naturae, 14, 93-97.